KATNA1 (katanin p60 (ATPase containing) subunit A 1)
Signalling relations curated in SPIKE. Organism: Homo sapiens.

Interacts with: CIAO1 (Y2H) [PMID 17145710]; CD40 (Y2H) [PMID 17145710]